Candidate Homo sapiens genes, from OCR of the figure and alias matching: FPR2, CAT, CIT, BID
Candidate Mus musculus genes, from OCR of the figure and alias matching: Fpr2, Cat, Padis4, Cit, Bid

Caption: Schematic of proposed mechanisms. (A) Our data show that SCD neutrophils produce increased NETs, which are exacerbated upon stimulation (eg, ionomycin), leading to increased phosphorylation of NET specific kinases (ERK and Akt), which has been shown to result in histone citrullination and inhibition of apoptosis via upregulation of antiapoptotic proteins (eg, Mcl-1 [prothrombotic state]). Peptidylarginine deiminase 4 (PAD4) forms a complex with intracellular calcium to catalyze histone citrullination. NET stimuli activate PKC, PLC, and PI3K, which in turn activate ERK and AKT, resulting in calcium-PAD4 complex formation, which catalyzes histone citrullination. (B) We found that AnxA1Ac2-26 interacts with Fpr2/ALX, suppressing ERK and Akt phosphorylation, preventing histone citrullination, and enabling apoptosis by activating caspase-3 (proresolving state). Mcl-1, myeloid cell leukemia protein-1; PI3K, phosphatidylinositol-4,5-bisphosphate 3-kinase; PKC, protein kinase C; PLC, phospholipase C.
Paper: Targeting the AnxA1/Fpr2/ALX pathway regulates neutrophil function, promoting thromboinflammation resolution in sickle cell disease. Junaid Ansari, et al. Blood. 2021 Mar 18;137(11):1538-1549. PMC7976506, F5
Pathway figure: Targeting the AnxA1/Fpr2/ALX pathway regulates neutrophil function, promoting thromboinflammation resolution in sickle cell disease
